Organism: Bos taurus
Type: enzyme
General function: Involved in ATP binding

Associated metabolites:
Zinc; ADP

Protein: Protein kinase C, zeta (gene PRKCZ, UniProt A0JNH7, BMDBP01035)